Text mining of the figure suggests these Homo sapiens genes: CXCR4, USP28, GSC, GLI1

Caption: Graphical abstract. SDF-1α, secreted by ECs, activates the CXCR4-mediated AKT/NF-κB signaling pathway. This activation results in the direct transcriptional activation of GLI1 by the p50 subunit within the promoter region, thereby establishing a link between the NF-κB and Hedgehog signaling pathways. Furthermore, SDF-1α influences the turnover of GLI1 protein in GBM cells by modulating GLI1-associated polyubiquitin chains through the phosphorylation of the deubiquitinase USP28 at serine 67. In conclusion, the SDF-1α-CXCR4-AKT/NF-κB signaling axis enhances the stemness-maintaining properties of GLI1 through both transcriptional regulation and protein quality control mechanisms. Additionally, the combination of the CXCR4 antagonist AMD3100 and the AKT inhibitor GSK690693 demonstrates a synergistic effect in inhibiting GBM cell progression both in vitro and in vivo
Paper: Endothelial cell-derived SDF-1α elicits stemness traits of glioblastoma via dual-regulation of GLI1. Ye Yuan, et al. Theranostics. 2025;15(18). PMC12486407, F7
Pathway figure: Graphical abstract
